# large subunit ribosomal protein L7A
KEGG ortholog K07590
Symbol: RP-L7A, rplGB

Pathways:
Ribosome (map03010)

Functional classification:
KEGG Orthology (KO) > Brite Hierarchies > Protein families: genetic information processing > Ribosome
Ribosome > Ribosomal proteins > Bacteria > Large subunit
Ribosomal proteins [br01610.html] > Ribosomal proteins in prokaryotes and eukaryotes

Genes in model organisms:
Bacillus subtilis subsp. subtilis 168: ybxF

Cross-references:
COG: COG1358
GO: 0022625

References:
Sojka L et al. YbxF, a protein associated with exponential-phase ribosomes in Bacillus subtilis. J Bacteriol 189:4809-14 (2007) PMID:17468242
Baird NJ et al. YbxF and YlxQ are bacterial homologs of L7Ae and bind K-turns but not K-loops. RNA 18:759-70 (2012) PMID:22355167
